ansA to mleA operon
Bacillus subtilis 168, SubtiWiki

Genes in order:
1. ansA (BSU_23580): L-asparaginase
2. ansB (BSU_23570): L-aspartase
3. mleN (BSU_23560): malate-H+/Na+-lactate antiporter
4. mleA (BSU_23550): NAD+-dependent malate dehydrogenase

Repressed by: ansR
Transcription repression: ansR
Sigma factor: sigA
